Organophosphates
Homo sapiens, Comparative Toxicogenomics Database, MeSH D010755

Organophosphates results in increased expression of mRNA:
- AKR1C3, CD55, CEBPB, CYP11A1, CYP19A1, DUSP4, ENO2, FPR1, GDF15, GJB2, HTRA1, IGFBP3, NDRG1, P4HA2, RNASE4, STAR (PMID 38603619)

Organophosphates results in decreased expression of mRNA:
- ACAT2, CAVIN2, CCN2, DHCR7, FASN, FCRLA, FDFT1, HMGCR, HMGCS1, IDI1, INSIG1, MSMO1 (PMID 38603619)
- CDKN1A, TP53 (PMID 32869731)

Organophosphates results in decreased activity of protein:
- ACHE (PMID 19135476)
- BCHE (PMID 19750105)

Organophosphates binds to protein:
- PPARG (PMID 25314719)

Interactions in context:
- Organophosphates binds to and results in decreased activity of ACHE protein (PMID 27551891)
- pralidoxime inhibits the reaction [Organophosphates binds to and results in decreased activity of ACHE protein] (PMID 27551891)
- BCHE gene polymorphism affects the susceptibility to Organophosphates (PMID 26318115)
- Organophosphates binds to and results in decreased activity of BCHE protein (PMID 27551891)
- PON1 protein polymorphism affects the reaction [Organophosphates results in decreased activity of BCHE protein] (PMID 19750105)
- pralidoxime inhibits the reaction [Organophosphates binds to and results in decreased activity of BCHE protein] (PMID 27551891)
- GSTM1 gene polymorphism affects the susceptibility to Organophosphates (PMID 26318115)
- GSTT1 gene polymorphism affects the susceptibility to Organophosphates (PMID 26318115)
- PON1 gene polymorphism affects the metabolism of and affects the activity of Organophosphates (PMID 12928148)
- PON1 gene polymorphism affects the susceptibility to Organophosphates (PMID 26318115)
- PON1 gene polymorphism results in increased susceptibility to Organophosphates (PMID 19135476)
- PON1 protein polymorphism affects the susceptibility to Organophosphates (PMID 19750105, 21507778, 23625910)
- PON1 protein results in decreased activity of Organophosphates (PMID 21031563)
- PON1 protein results in increased hydrolysis of Organophosphates (PMID 15772423, 16331452)
- PON1 protein results in increased metabolism of and affects the susceptibility to Organophosphates (PMID 19135476)
- PON1 protein results in increased metabolism of and results in decreased activity of Organophosphates (PMID 10677395)
- PON1 protein results in increased metabolism of Organophosphates (PMID 10470002)
- Organophosphates inhibits the reaction [Bucladesine results in increased expression of SREBF2 mRNA] (PMID 38603619)
- Organophosphates inhibits the reaction [Bucladesine results in increased expression of STAR mRNA] (PMID 38603619)

Effects on cell and tissue processes:
- Organophosphates results in decreased acetylcholinesterase activity, in Serum (PMID 32869731)
- Organophosphates affects brain development, in Brain (PMID 21126941)
- Organophosphates affects cellular response to DNA damage stimulus, in Serum (PMID 32869731)
- Organophosphates results in decreased cholinesterase activity, in Blood (PMID 19750105)
- PON1 protein polymorphism affects the reaction [Organophosphates results in decreased cholinesterase activity], in Blood (PMID 19750105)
- Organophosphates results in decreased cognition, in Brain (PMID 31451641)
- Organophosphates results in decreased learning or memory, in Brain (PMID 31451641)
- Organophosphates results in increased peptidyl-serine modification (PMID 27551891)
- pralidoxime inhibits the reaction [Organophosphates results in increased peptidyl-serine modification] (PMID 27551891)
- [[Dexamethasone co-treated with beta-glycerophosphoric acid co-treated with ascorbate-2-phosphate] affects phosphate ion homeostasis] which results in increased metabolism of Organophosphates, in Dental Pulp, Stem Cells (PMID 35738543)
- lead nitrate inhibits the reaction [[[Dexamethasone co-treated with beta-glycerophosphoric acid co-treated with ascorbate-2-phosphate] affects phosphate ion homeostasis] which results in increased metabolism of Organophosphates], in Dental Pulp, Stem Cells (PMID 35738543)
- [Organophosphates results in increased positive regulation of estradiol secretion] which results in increased secretion of Estradiol, in Granulosa Cells, Cell Line, Tumor (PMID 38603619)
- [Organophosphates results in increased positive regulation of progesterone secretion] which results in increased secretion of Progesterone, in Granulosa Cells, Cell Line, Tumor (PMID 38603619)
- [Organophosphates results in increased positive regulation of reactive oxygen species biosynthetic process] which results in increased abundance of Reactive Oxygen Species, in Granulosa Cells, Cell Line, Tumor (PMID 38603619)
- [Organophosphates affects regulation of cholesterol metabolic process] which results in increased abundance of Cholesterol, in Granulosa Cells, Cell Line, Tumor (PMID 38603619)
- [Organophosphates affects regulation of lipid metabolic process] which results in increased abundance of Diglycerides, in Granulosa Cells, Cell Line, Tumor (PMID 38603619)
- [Organophosphates affects regulation of lipid metabolic process] which results in increased abundance of Glycerophospholipids, in Granulosa Cells, Cell Line, Tumor (PMID 38603619)
- [Organophosphates affects regulation of lipid metabolic process] which results in increased abundance of Sphingolipids, in Granulosa Cells, Cell Line, Tumor (PMID 38603619)
- [Organophosphates affects regulation of lipid metabolic process] which results in increased abundance of Triglycerides, in Granulosa Cells, Cell Line, Tumor (PMID 38603619)
- Organophosphates results in decreased respiratory system process, in Lung (PMID 26372667)
- Organophosphates results in decreased social behavior (PMID 28274271)
